PABPC1: pathway-derived functional interactions
Reactome functional interaction network. Organism: Homo sapiens.

PABPC1 is acted on by [activation, same complex, shared input] PPP2CA, PPP2R1A, PPP2R2A, UPF1.
PABPC1 is acted on by [catalysis, same complex, shared input] CNOT1, CNOT10, CNOT11, CNOT2, CNOT3, CNOT4, CNOT6, CNOT6L, CNOT7, CNOT9, TNKS1BP1.
PABPC1 is acted on by [catalysis] CNOT8, PAN2, PAN3, PARN, TUT4, TUT7.
PABPC1 is functionally linked, without direction, to [same complex, same reaction] HSPA1B.
PABPC1 is functionally linked, without direction, to [same complex, shared input] BTG4, CASC3, DIS3L2, EIF1AX, EIF2S1, EIF2S2, EIF2S3, EIF3A, EIF3B, EIF3C, EIF3D, EIF3E, EIF3F, EIF3G, EIF3H, EIF3I, EIF3J, EIF3K, EIF3L, EIF3M, EIF4A1, EIF4A2, EIF4A3, EIF4B, EIF4E, EIF4G1, EIF4H, ETF1, FAU, GSPT1, GSPT2, HNRNPD, HSPA8, HSPB1, MAGOH, MAGOHB, NCBP1, NCBP2, PABPN1, PABPN1L, RBM8A, RNPS1, RPL10, RPL10A, RPL11, RPL12, RPL13, RPL13A, RPL14, RPL15, RPL17, RPL18, RPL18A, RPL19, RPL21, RPL22, RPL23, RPL23A, RPL24, RPL26, RPL27, RPL27A, RPL28, RPL29, RPL3, RPL30, RPL31, RPL32, RPL34, RPL35, RPL35A, RPL36, RPL36A, RPL37, RPL37A, RPL38, RPL39, RPL4, RPL41, RPL5, RPL6, RPL7, RPL7A, RPL8, RPL9, RPLP0, RPLP1, RPLP2, RPS10, RPS11, RPS12, RPS13, RPS14, RPS15, RPS15A, RPS16, RPS17, RPS18, RPS19, RPS2, RPS20, RPS21, RPS23, RPS24, RPS25, RPS26, RPS27, RPS27A, RPS28, RPS29, RPS3, RPS3A, RPS4X, RPS4Y1, RPS5, RPS6, RPS7, RPS8, RPS9, RPSA, SMG1, SMG5, SMG6, SMG7, SMG8, SMG9, UBA52, UPF2, UPF3A, UPF3B.
PABPC1 is functionally linked, without direction, to [same complex] PAIP1.
PABPC1 is functionally linked, without direction, to [shared input] DCP1A, PNRC2, UBB, UBC.